DNA methylation

Organism: Homo sapiens
Source: Reactome R-HSA-5334118; GO: heterochromatin formation (GO:0031507)

Methylation of cytosine is catalyzed by a family of DNA methyltransferases (DNMTs): DNMT1, DNMT3A, and DNMT3B transfer methyl groups from S-adenosylmethionine to cytosine, producing 5-methylcytosine and homocysteine (reviewed in Klose and Bird 2006, Ooi et al. 2009, Jurkowska et al. 2011, Moore et al. 2013). (DNMT2 appears to methylate RNA rather than DNA.) DNMT1, the first enzyme discovered, preferentially methylates hemimethylated CG motifs that are produced by replication (template strand methylated, synthesized strand unmethylated). Thus it maintains existing methylation through cell division. DNMT3A and DNMT3B catalyze de novo methylation at unmethylated sites that include both CG dinucleotides and non-CG motifs.
DNA from adult humans contains about 0.76 to 1.00 mole percent 5-methylcytosine (Ehrlich et al. 1982, reviewed in Klose and Bird 2006, Ooi et al. 2009, Moore et al. 2013). Methylation of DNA occurs at cytosines that are mainly located in CG dinucleotides. CG dinucleotides are unevenly distributed in the genome. Promoter regions tend to have a high CG-content, forming so-called CG-islands (CGIs), while the CG-content in the remaining part of the genome is much lower. CGIs tend to be unmethylated, while the majority of CGs outside CGIs are methylated. Methylation in promoters and first exons tends to repress transcription while methylation in gene bodies (regions of genes downstream of the promoter and first exon) correlates with transcription (reviewed in Ehrlich and Lacey 2013, Kulis et al. 2013). Proteins such as MeCP2 and MBDs specifically bind 5-methylcytosine and may recruit other factors.
Mammalian development has two major episodes of genome-wide demethylation and remethylation (reviewed in Zhou 2012, Guibert and Weber 2013, Hackett and Surani 2013, Dean 2014). In mice about 1 day after fertilization the paternal genome is actively demethylated by TET proteins together with thymine DNA glycosylase and the maternal genome is demethylated by passive dilution during replication, however methylation at imprinted sites is maintained. The genome has its lowest methylation level about 3.5 days post-fertilization. Remethylation occurs by 6.5 days post-fertilization. The second demethylation-remethylation event occurs in primordial germ cells of the developing embryo about 12.5 days post-fertilization. DNMT3A and DNMT3B, together with the non-catalytic DNMT3L, play major roles in the remethylation events (reviewed in Chen and Chan 2014). How the methyltransferases are directed to particular regions of the genome remains an area of active research. The mechanisms at each locus may differ in detail but a connection between histone modifications and DNA methylation has been observed (reviewed in Rose and Klose 2014).
Evidence (PubMed): 24560929, 21243710, 22781841, 23687512, 24214338, 19657014, 24589714, 7079182, 24059801, 23938249, 23166392, 16403636, 23587238

Parent pathway: Epigenetic regulation of gene expression

Steps in order:

Reaction 1: UHRF1 binds chromatin with hemimethylated cytosine
Reaction: UHRF1 + Chromatin with hemimethylC -> UHRF1:Chromatin with hemimethylC
Location: nucleoplasm
UHRF1 (also known as Np95) preferentially binds hemimethylated CG dinucleotides in DNA via its SRA domain (Avvakumov et al. 2008, Qian et al. 2008, and inferred from the mouse homolog). The UHRF1-bound unmethylated cytosine base is flipped out of the DNA helix and into a pocket of UHRF1 (Avvakumov et al. 2008). UHRF1 also binds dimethylated and trimethylated lysine-9 of histone H3 through its tandem Tudor domain (Nady et al. 2011, Rothbart et al. 2012, Rothbart et al. 2013, Cheng et al. 2013) and unmethylated histone H3 through its PHD domain (Hu et al. 2011, Wang et al. 2011, Rajakumara et al. 2011, Cheng et al. 2013).
Where:
  Chromatin with hemimethylC = complex of Nucleosome (Deacetylated), hemimethylated DNA
  Nucleosome (Deacetylated) = complex of 2 HIST1H4 (H4C1), 2 Histone H2B, 2 Histone H2A, 2 Histone H3
  Histone H2B = any of HIST1H2BK, HIST3H2BB, HIST1H2BA (H2BC1), HIST1H2BC (H2BC4), HIST1H2BD (H2BC5), HIST1H2BL, HIST1H2BN, HIST1H2BM, HIST1H2BB (H2BC3), HIST1H2BH (H2BC9), HIST1H2BO, HIST2H2BE, HIST1H2BJ, H2BFS (H2BC12L)
  Histone H2A = any of Histone H2A-Bbd (H2AB1), HIST1H2AB (H2AC4), HIST1H2AJ, HIST1H2AD (H2AC7), HIST1H2AC (H2AC6), HIST2H2AA3, HIST2H2AC, H2AFJ (H2AJ), H2AFV (H2AZ2), H2AFX (H2AX)
  Histone H3 = any of HIST1H3A (H3C1), HIST2H3A (H3C15), H3F3A (H3-3A)
  UHRF1:Chromatin with hemimethylC = complex of Nucleosome (Deacetylated), UHRF1:hemimethylated DNA
  UHRF1:hemimethylated DNA = complex of UHRF1, hemimethylated DNA
Evidence (PubMed): 21489993, 21808299, 18945682, 21808300, 21777816, 17673620, 23752590, 23161542, 18772889, 23022729
Next: step 2

Reaction 2: UHRF1 recruits DNMT1
Reaction: UHRF1:Chromatin with hemimethylC + DNMT1 -> DNMT1:UHRF1:Chromatin with hemimethylC
Location: nucleoplasm
As inferred from the mouse homolog, UHRF1 associates with hemimethylated DNA and histone H3 tails methylated at lysine-9. UHRF1 recruits and tethers DNMT1 (Bostick et al. 2007). The association of UHRF1 with DNMT1 occurs preferentially during S-phase when DNA is hemimethylated as the newly replicated strand remains transiently unmethylated (Zhang et al. 2011, Hervouet et al. 2012). DNMT1 also forms complexes with transcription factors such as TP53 (p53) and YY1 at other times during the cell cycle (Hervouet et al. 2012).
Where:
  DNMT1:UHRF1:Chromatin with hemimethylC = complex of Nucleosome (Deacetylated), DNMT1:UHRF1:hemimethylated DNA
  DNMT1:UHRF1:hemimethylated DNA = complex of UHRF1, DNMT1, hemimethylated DNA
Evidence (PubMed): 22064703, 17673620, 22348533
Next: step 3

Reaction 3: DNMT1 methylates cytosine in hemimethylated DNA
Reaction: SAM + DNMT1:UHRF1:Chromatin with hemimethylC -> SAH + DNMT1:UHRF1:Chromatin with symmetric methylC
Location: nucleoplasm
Enzyme or catalyst: DNMT1:UHRF1:Chromatin with hemimethylC, DNA (cytosine-5-)-methyltransferase activity, acting on CpG substrates (active unit: DNMT1)
DNMT1 transfers a methyl group from S-adenosylmethionine to the 5-position of the cytosine ring of cytosine residues in DNA. Purified human DNMT1 shows a 7 to 21-fold preference for hemimethylated CG motifs in DNA compared to unmethylated CG motifs (Pradhan et al. 1999) thus DNMT1 tends to maintain existing methylation through DNA replication. The binding of the CXXC motif of DNMT1 to cytosine in symmetrically unmethylated CG dinucleotides prevents access of cytosine to the active site and thereby prevents de novo methylation (Song et al. 2011). UHRF1 binds hemimethylated DNA and histone H3 tails methylated at lysine-9 and recruits DNMT1 to methylate hemimethylated DNA (Bostick et al. 2007, reviewed in Ooi and Bestor 2008). Interaction of UHRF1 with DNMT1 increases the methylation activity of DNMT1 about 5-fold (Bashtrykov et al. 2014).
Where:
  SAM = S-adenosyl-L-methionine zwitterion
  SAH = S-adenosyl-L-homocysteine zwitterion
  DNMT1:UHRF1:Chromatin with symmetric methylC = complex of Nucleosome (Deacetylated), DNMT1:UHRF1:symmetrically methylated DNA
  DNMT1:UHRF1:symmetrically methylated DNA = complex of symmetrically methylated DNA, UHRF1, DNMT1
Evidence (PubMed): 21163962, 10551868, 24368767, 18302924, 17673620

Reaction 4: DNMT3A:DNMT3L binds chromatin
Reaction: Chromatin + DNMT3A:DNMT3L -> DNMT3A:DNMT3L:Chromatin
Location: nucleoplasm
DNMT3L is a non-catalytic homologue of DNMT3A and DNMT3B which binds unmethylated lysine-4 of histone H3 (H3K4, Ooi et al. 2007) and recruits DNMT3A-isoform2 (germ cell specific) (Chen et al. 2005, Kareta et al. 2006, Ooi et al. 2007) and, to a lesser extent, other isoforms of DNMT3A via an interaction between the C-terminal regions of DNMT3L and DNMT3A (Chen et al. 2005). Furthermore, DNMT3A binds unmodified tails of histone H3 (Otani et al. 2009). DNMT3L and DNMT3A form tetramers (DNMT3L:DNMT3A:DNMT3A:DNMT3L) that bind DNA located in euchromatic regions (Holz-Schietinger et al. 2011, also inferred from mouse). DNMT3A without DNMT3L forms oligomers that are located in heterochromatin.
Where:
  Chromatin = complex of Nucleosome (Deacetylated), DNA
  DNMT3A:DNMT3L = complex of 2 DNMT3A, 2 DNMT3L
  DNMT3A:DNMT3L:Chromatin = complex of Chromatin, DNMT3A:DNMT3L
Evidence (PubMed): 17687327, 16829525, 19834512, 21979949, 15861382
Next: step 5

Reaction 5: DNMT3A:DNMT3L methylates cytosine in DNA
Reaction: SAM + DNMT3A:DNMT3L:Chromatin -> DNMT3A:DNMT3L:Chromatin with 5mC + SAH
Location: nucleoplasm
Enzyme or catalyst: DNMT3A:DNMT3L:Chromatin, DNA (cytosine-5-)-methyltransferase activity, acting on CpN substrates (active unit: DNMT3A) (EC 2.1.1.37)
DNMT3A methylates the 5 position of cytosine in DNA. As inferred from the mouse homolog, DNMT3A generates asymmetric methylation (methylation of only one strand) of CG dinucleotides and non-CG cytosine residues. DNMT3L interacts with and stimulates the catalytic activity of DNMT3A2 and DNMT3A (Chen et al. 2005, Kareta et al. 2006, Ooi et al. 2007, Holz-Schietinger and Reich 2010). DNMT3A preferentially methylates DNA in regions of transcriptionally active chromatin: DNMT3A-isoform1 transfected into human cells (293T cells) tended to methylate active regions of the genome that were associated with trimethylated lysine-4 of histone H3 (H4K4me3) (Choi et al. 2011). Likewise, in mouse oocytes and embryos CG islands methylated by DNMT3A tend to be located in active transcription units, but with low levels of methylated H3K4 (Smallwood et al. 2011). DNMT3A and its homologue DNMT3B have different preferences for flanking sequences of CG dinucleotides, with DNMT3A tending to methylate sites that have T at the -2 position and C at the +2 position (Wienholz et al. 2010). DNMT3L increases methylation by DNMT3A at sites that are weakly methylated by DNMT3A alone (Wienholz et al. 2010).
Where:
  DNMT3A:DNMT3L:Chromatin with 5mC = complex of Chromatin with 5mC, DNMT3A:DNMT3L
  Chromatin with 5mC = complex of methylated DNA, Nucleosome (Deacetylated)
Evidence (PubMed): 16829525, 21706000, 20630873, 20841325, 20838592, 15861382

Reaction 6: DNMT3B:DNMT3L binds chromatin
Reaction: DNMT3B:DNMT3L + Chromatin -> DNMT3B:DNMT3L:Chromatin
Location: nucleoplasm
The C-terminal region of DNMT3L associates with C-terminal regions of DNMT3B-isoform1 and DNMT3B-isoform2 (Chen et al. 2005, Van Emburgh and Robertson 2011, human DNMT3L with mouse Dnmt3b in Suetake et al. 2004). DNMT3L binds the unmethylated N-terminus of histone H3 (Ooi et al. 2007), leading DNMT3L to target DNMT3B to chromatin (Wienholz et al. 2010). As inferred from mouse homologs, DNMT3B also binds the unmodified N-terminus of histone H3.
Where:
  DNMT3B:DNMT3L = complex of 2 DNMT3B, 2 DNMT3L
  DNMT3B:DNMT3L:Chromatin = complex of DNMT3B:DNMT3L, Chromatin
Evidence (PubMed): 15105426, 17687327, 20838592, 15861382, 21378119
Next: step 7

Reaction 7: DNMT3B:DNMT3L methylates cytosine in DNA
Reaction: SAM + DNMT3B:DNMT3L:Chromatin -> DNMT3B:DNMT3L:Chromatin with 5mC + SAH
Location: nucleoplasm
Enzyme or catalyst: DNMT3B:DNMT3L:Chromatin, DNA (cytosine-5-)-methyltransferase activity, acting on CpN substrates (active unit: DNMT3B) (EC 2.1.1.37)
DNMT3B methylates the 5 position of cytosine in DNA. DNMT3B preferentially methylates cytosine residues that have T at the -1 position and G at the +1 position (Wienholz et al. 2010). Sites methylated de novo by DNMT3B tend to be in transcriptionally inactive regions associated with histone H3 trimethylated at lysine-27 (Choi et al. 2011). Association with DNMT3L increases the processivity of DNMT3B (Van Emburgh and Robertson 2011) and increases methylation at sites that would have low methylation by the activity of DNMT3B alone (Wienholz et al. 2010). Interaction of DNMT3L with DNMT3B-isoform2 stimulates methylation activity significantly (Van Emburgh and Robertson 2011), but interaction of DNMT3L with DNMT3B-isoform1 has little effect on methylation activity (Chedin et al. 2002, Van Emburgh and Robertson 2011). Methylation in embryos but not in gametes (oocytes and spermatozoa) requires DNMT3B (Okano et al. 1999, Kaneda et al. 2004, Borgel et al. 2010, Kaneda et al. 2010).
Where:
  DNMT3B:DNMT3L:Chromatin with 5mC = complex of Chromatin with 5mC, DNMT3B:DNMT3L
Evidence (PubMed): 12481029, 20838592, 15861382, 21378119

Members (33): DNMT1, DNMT3A, DNMT3B, DNMT3L, H2AB1, H2AC14, H2AC18, H2AC20, H2AC4, H2AC6, H2AC7, H2AJ, H2AX, H2AZ2, H2BC1, H2BC11, H2BC12, H2BC12L, H2BC13, H2BC14, H2BC15, H2BC17, H2BC21, H2BC26, H2BC3, H2BC4, H2BC5, H2BC9, H3-3A, H3C1, H3C15, H4C1, UHRF1